Pathway figure: Mechanism of macromolecular prodrugs inhibiting viruses
Paper: Toward the prevention of coronavirus infection: what role can polymers play?. X. Jiang, et al. Mater Today Adv. 2021 Mar 20 ;10:100140-100140. PMC7980145, F5

Caption: (A) Mechanism of macromolecular prodrugs inhibiting viruses []. (B) Ribavirin acrylate monomer is synthesized via a chemotaxis pathway (top). RAFT controlled the copolymerization of RBV acrylate with N-vinylpyrrolidone (NVP) to provide a macromolecular precursor for RBV (bottom). Phthalimidomethyl-O-ethyl xanthate was used as an RAFT agent []. (C) Synthesis of ribavirin (RBV( methacrylate and macromolecular prodrugs for RBV based on HPMA []. (D) Proposed synthesis of macromolecular prodrugs of RBV. The polymerizable acrylate of RBV was synthesized by a chemoenzymatic method using Nz435/CAL-B in dioxane (i) for RAFT polymerization and AA as a co-monomer to obtain a macromolecular precursor (ii). The synthesized polymer released the original RBV on hydrolysis (iii) []. (E) Structures of polyanionic macromolecular prodrugs of ribavirin based on these polymers, whereby RBV is conjugated to the polymer via an ester linkage or a disulfide linkage to achieve ultrafast intracellular drug release [].
